Proposed mechanism for the protective effects of carvacrol against hepatic steatosis in mice
Carvacrol Protects against Hepatic Steatosis in Mice Fed a High-Fat Diet by Enhancing SIRT1-AMPK Signaling. Eunkyung Kim, et al. Evid Based Complement Alternat Med. 2013;2013:290104. PMC3590501, F6

(a) Proposed mechanism for the protective effects of carvacrol against hepatic steatosis in mice. Carvacrol decreased the expression of genes and phosphorylation of protein involved in lipogenesis, whereas it increased the expression of genes and phosphorylation of proteins involved in fatty acid oxidation in the livers of HFD-fed mice. (b) Schematic overview of cholesterol homeostasis and the effects of carvacrol in the livers of HFD-fed mice. Carvacrol lowers cholesterol content by reversing the HFD-induced downregulation of genes involved in cholesterol homeostasis. (c) Schematic overview of the genes regulated by carvacrol in TLR2- and 4-signaling pathway.

Automatic matches of the figure's words to Homo sapiens gene names (unchecked): HMGCR, FDPS, DHCR7, MTOR, IRF5, INSIG2, MYD88, SCAP, FAS, IRF3, CD36, CD14
